A biochemical reaction

Equation:
Peptide-L-methionine + Thioredoxin disulfide + H2O <=> Peptide-L-methionine (S)-S-oxide + Thioredoxin

Compounds:
  H2O (C00001, H2O)
  Thioredoxin (C00342, C10H14N4O4S2R4)
  Thioredoxin disulfide (C00343, C10H12N4O4S2R4)
  Peptide-L-methionine (C03023, C6H10N2O2SR2)
  Peptide-L-methionine (S)-S-oxide (C03895, C6H10N2O3SR2)

Substrate-product pairs:
  Thioredoxin / Thioredoxin disulfide (RC00013)
  Peptide-L-methionine / Peptide-L-methionine (S)-S-oxide (RC00639)

Name of this reaction: peptide-L-methionine:thioredoxin-disulfide S-oxidoreductase [L-methionine (S)-S-oxide-forming]
KEGG reaction R04120

Enzymes:
  peptide-methionine (S)-S-oxide reductase (EC 1.8.4.11)

Cross-references:
  RHEA: 14220
